Squamous cell carcinoma (SCC)
Organism: Homo sapiens
Source: UniProt tissue, tissue

Members (2):
- CRLF3, GPR15LG